MNXR171171: rifampicin monooxygenase

Reaction: rifampicin para-naphthoquinone carboxamide + H(+) + NADP(+) + H2O = O2 + NADPH + rifampicin
Mass and charge balanced.
EC numbers: 1.14.13.211 (rifampicin monooxygenase)

The same reaction in each source database:
- Rhea 58696: rifampicin + NADPH + O2 = rifampicin para-naphthoquinone carboxamide + NADP(+) + H2O + H(+)
